Reaction catalysed:
- L-arabinono-1,4-lactone + H2O = L-arabinonate + H(+)
Rhea reactions: L-arabinono-1,4-lactone + H2O = L-arabinonate + H(+) (RHEA:16217)
Cofactors recorded on its proteins: a divalent metal cation (2)
Pathways recorded on its proteins:
- Carbohydrate degradation (1)

Swiss-Prot proteins (2 in 2 organisms):
- Azospirillum brasilense: araB (Q1JUP5)
- Haloferax volcanii (strain ATCC 29605 / DSM 3757 / JCM 8879 / NBRC 14742 / NCIMB 2012 / VKM B-1768 / DS2) (Halobacterium volcanii): xacC (D4GP31)

This is EC 3.1.1.15, L-arabinonolactonase.
Class: Hydrolases (EC 3.-.-.-) > Acting on ester bonds (EC 3.1.-.-) > Carboxylic ester hydrolases (EC 3.1.1.-)
